Organism: Escherichia coli K-12
EC: 3.1.3.74

Reactions catalysed
Fructose 6-phosphate + Phosphate => Fructose 1,6-bisphosphate + Water

Function
Involved in catalytic activity. Catalyzes the dephosphorylation of the artificial chromogenic substrate p-nitrophenyl phosphate (pNPP) and of the natural substrates pyridoxalphosphate and erythrose 4-phosphate.

Enzyme or complex: pyridoxal phosphatase/fructose 1,6-bisphosphatase (Phosphatase ybhA, ybhA, UniProt P21829)